EC 3.2.1.25: beta-mannosidase (BRENDA) (part 1 of 4)
Reaction: hydrolysis of terminal, non-reducing beta-D-mannose residues in beta-D-mannosides
Class: Hydrolases > Glycosylases > Glycosidases, i.e. enzymes that hydrolyse O- and S-glycosyl compounds
Synonyms: beta-D-mannosidase, beta-MAN, beta-mannosidase, beta-mannosidase 2A, beta-mannoside mannohydrolase, betaMANNOS1, BglB, CmMan5, CmMan5a, exo beta-mannanase, exo-beta-D-mannanase, GH2 beta-mannosidase, GM-1, GM-2, HvBII, Man2A, ManB, mannanase, mannase, mannosidase 5A, mannosidase, beta-, OT-1, PH0501
BRENDA pathways: cellulose degradation
KEGG pathways: Fructose and mannose metabolism; Starch and sucrose metabolism
MetaCyc pathways: cellulose degradation II (fungi)

Protein in Homo sapiens: studied in [Iwasaki 1989, Noeske 1983, Bartholomew 1973, Guadalupi 1996]; MANBA (A7LFP5) [Samra 2008]; patient with beta-mannosodosis, an inborn lysosomal storage disorder [Sabourdy 2009]
Substrates and products in Homo sapiens: 4-methylumbelliferyl beta-D-mannoside + H2O -> 4-methylumbelliferone + beta-D-mannose [Iwasaki 1989, Guadalupi 1996]; 2-acetamido-2-deoxymannopyranose + H2O -> ? [Noeske 1983]; 2-amino-2-deoxymannopyranose + H2O -> ? [Noeske 1983]; alpha-D-mannopyranose 1-phosphate + H2O -> alpha-D-mannose + phosphate [Noeske 1983]; D-mannofuranurono-6,3-lactone + H2O -> ? [Noeske 1983]; D-mannoheptulose + H2O -> ? [Noeske 1983]; D-mannono-1,4-lactone + H2O -> ? [Noeske 1983]; L-mannono-1,4-lactone + H2O -> ? [Noeske 1983]; mannopyranosylamine + H2O -> ? [Noeske 1983]; methyl alpha-D-mannopyranoside + H2O -> ? [Noeske 1983]; p-nitrophenyl-beta-D-mannoside + H2O -> p-nitrophenol + alpha-D-mannose (p-nitrophenyl-beta-D-mannopyranoside) [Noeske 1983]; 4-nitrophenyl beta-D-mannopyranoside + H2O -> 4-nitrophenol + D-mannopyranose [Samra 2008]; no substrate: 4-nitrophenyl-alpha-D-mannose [Samra 2008]
Activators (+) in Homo sapiens: EDTA (activates) [Noeske 1983]
Inhibitors (-) in Homo sapiens: D-mannosamine [Noeske 1983]; Ag+ (1.5 mM, no residual activity) [Samra 2008]; Co2+ (1.5 mM, 80% residual activity) [Samra 2008]; Cu2+ (1.5 mM, no residual activity) [Samra 2008]; dimethyl sulfoxide (5 mM, no residual activity) [Samra 2008]; dimethylformamide (5 mM, no residual activity) [Samra 2008]; ethanol (5 mM, no residual activity) [Samra 2008]; iodoacetate (5 mM, no residual activity) [Samra 2008]; Pb2+ (1.5 mM, 78% residual activity) [Samra 2008]; Sodium dodecyl sulfate (5 mM, no residual activity) [Samra 2008]; Zn2+ (1.5 mM, no residual activity) [Samra 2008]
KM in Homo sapiens: 0.56 mM for 4-methylumbelliferyl beta-D-mannopyranoside [Iwasaki 1989]; 2.2 mM for p-nitrophenyl-beta-D-mannopyranoside [Noeske 1983]; 0.13 mM for 4-methylumbelliferyl beta-D-mannopyranoside (beta-mannosidase B) [Guadalupi 1996]; 0.35 mM for 4-methylumbelliferyl beta-D-mannopyranoside (beta-mannosidase A) [Guadalupi 1996]; 2.5-3 mM for 4-nitrophenyl-beta-D-mannopyranoside (pH 5.0, 37°C) [Samra 2008]
Specific activity in Homo sapiens: 0.996 µmol/min/mg [Iwasaki 1989]; 17.6 µmol/min/mg [Iwasaki 1989]; 1.772 µmol/min/mg [Guadalupi 1996]
Localisation in Homo sapiens: lysosome [Iwasaki 1989, Noeske 1983, Guadalupi 1996]
Source tissue in Homo sapiens: placenta [Iwasaki 1989, Noeske 1983]; fibroblast [Bartholomew 1973]; leukocyte [Bartholomew 1973]; lymphocyte [Bartholomew 1973]; serum [Bartholomew 1973]; synovia (from patients with rheumatoid arthritis and patients with pigmented villous nodular synovitis) [Bartholomew 1973]; urine [Guadalupi 1996]; transcription in all cells and tissues tested [Samra 2008]; leukocyte (peripheral blood leukocyte) [Sabourdy 2009]
Post-translational modification in Homo sapiens: glycoprotein (enzyme contains high mannose type oligosaccharide chains) [Iwasaki 1989]
Variants in Homo sapiens: R641H (natural mutant identified in a patient with beta-mannosidisis. Patient is homozygous for the mutation, which leads to a residual activity of about 7% in the patient's leukocytes, 11% in lymphoblasts and 14% in plasma. Expression in transfected cells also results in 7% residual activity) [Sabourdy 2009]
Subunits in Homo sapiens: trimer (1 * 37000 + 1 * 49000 + 1 * 75000, beta-mannosidase A, SDS-PAGE) [Guadalupi 1996]; trimer (beta-mannosidase B, 2 * 49000 + 1 * 75000, SDS-PAGE) [Guadalupi 1996]; x * 97000, SDS-PAGE [Samra 2008]
Molecular weight in Homo sapiens: 110000 Da (gel filtration) [Iwasaki 1989]; 75000 Da (gradient PAGE) [Noeske 1983]; 79000 Da (gel filtration) [Noeske 1983]; 37000 Da (1 * 37000 + 1 * 49000 + 1 * 75000, beta-mannosidase A, SDS-PAGE) [Guadalupi 1996]; 49000 Da (1 * 37000 + 1 * 49000 + 1 * 75000, beta-mannosidase A, SDS-PAGE) [Guadalupi 1996]; 49000 Da (beta-mannosidase B, 2 * 49000 + 1 * 75000, SDS-PAGE) [Guadalupi 1996]; 75000 Da (1 * 37000 + 1 * 49000 + 1 * 75000, beta-mannosidase A, SDS-PAGE) [Guadalupi 1996]; 75000 Da (beta-mannosidase B, 2 * 49000 + 1 * 75000, SDS-PAGE) [Guadalupi 1996]; 135000 Da (beta-mannosidase A, enzyme from urine, nondenaturing gradient PAGE) [Guadalupi 1996]; 137000 Da (beta-mannosidase A, enzyme from kidney, gradient gel electrophoresis) [Guadalupi 1996]; 155000 Da (beta-mannosidase B, enzyme from kidney, gradient gel electrophoresis) [Guadalupi 1996]; 160000 Da (beta-mannosidase B, enzyme from urine, nondenaturing gradient PAGE) [Guadalupi 1996]; 97000 Da (x * 97000, SDS-PAGE) [Samra 2008]
pH optimum in Homo sapiens: 4.5 [Iwasaki 1989]; 4.2 [Noeske 1983]; 4.3 [Guadalupi 1996]; 5 [Samra 2008]
pH range in Homo sapiens: 3-6 (pH 3.0: about 20% of maximal activity, pH 6.0: about 40% of maximal activity) [Iwasaki 1989]; 3.7-4.6 (about 95% of maximal activity at pH 3.7 and pH 4.6) [Noeske 1983]
Temperature optimum in Homo sapiens: 37 °C [Samra 2008]
pH stability in Homo sapiens: 7.5-9 (20°C, 60 min, stable) [Iwasaki 1989]
Thermal stability in Homo sapiens: 37 °C (1 h, 50% inactivation) [Iwasaki 1989]; 45 °C (1 h, complete inactivation) [Iwasaki 1989]; 50 °C (5 min, about 65% loss of activity) [Bartholomew 1973]; 55 °C (2 min, about 65% loss of activity) [Bartholomew 1973]; 37 °C (1 h, stable) [Guadalupi 1996]; 40 °C (1 h, stable) [Guadalupi 1996]
Stability in Homo sapiens: albumin, 1 mg/ml, stabilizes against high temperatures and low pH values [Iwasaki 1989]; EDTA, 1 mM, stabilizes [Noeske 1983]; both forms of enzyme are partially stabilized by human albumin [Guadalupi 1996]
Cloning in Homo sapiens: expression in HEK-293T cell [Sabourdy 2009]
Purification in Homo sapiens: partial [Noeske 1983]; two forms of enzyme: beta-mannosidase A and B [Guadalupi 1996]; recombinant enzyme [Samra 2008]
Application in Homo sapiens: medicine (mutation c.1922G>A, i.e. R641H, natural mutant identified in a patient with beta-mannosidisis. Patient is homozygous for the mutation, which leads to a residual activity of about 7% in the patient's leukocytes, 11% in lymphoblasts and 14% in plasma. Expression in transfected cells also results in 7% residual activity) [Sabourdy 2009]

Protein in Bacteroides thetaiotaomicron: studied in [Tailford 2007, Offen 2009]; BT_0458 (Q8AAK6) [Tailford 2008]
Reaction and mechanism in Bacteroides thetaiotaomicron: Manbeta1-4GlcNAcbeta(1-4)GlcNAcbeta-Asn + H2O = GlcNAc-(1-4)-beta-GlcNAc-Asn + beta-D-mannopyranose (substrate adopts a B2,5 transition state) [Tailford 2008]
Substrates and products in Bacteroides thetaiotaomicron: 2,4-dinitrophenyl-beta-D-mannopyranoside + H2O -> 2,4-dinitrophenol + alpha-D-mannose [Tailford 2007]; p-nitrophenyl beta-D-mannopyranoside + H2O -> p-nitrophenol + beta-D-mannose [Tailford 2007]; the Michaelis complex of the beta-mannosidase Man2A shows distortion to a 1S5 conformation supporting catalysis through a boat conformation [Offen 2009]
Inhibitors (-) in Bacteroides thetaiotaomicron: (5S,6R,8R)-5-(hydroxymethyl)-2-(2-phenylethyl)-5,6,7,8-tetrahydroimidazo[1,2-a]pyridine-6,7,8-triol (persuasive transition state mimic) [Tailford 2008]; (5S,6R,8R)-5-(hydroxymethyl)-2-(phenoxymethyl)-5,6,7,8-tetrahydroimidazo[1,2-a]pyridine-6,7,8-triol (persuasive transition state mimic) [Tailford 2008]; (5S,6R,8R)-5-(hydroxymethyl)-2-[(phenylamino)methyl]-5,6,7,8-tetrahydroimidazo[1,2-a]pyridine-6,7,8-triol (persuasive transition state mimic) [Tailford 2008]; isoquinuclidine [Tailford 2008]; N-[(2Z,3R,5R,6S)-3,4,5-trihydroxy-6-(hydroxymethyl)piperidin-2-ylidene]ethane-1,2-diaminium [Tailford 2008]; N-[(2Z,3R,5R,6S)-3,4,5-trihydroxy-6-(hydroxymethyl)piperidin-2-ylidene]propan-1-aminium [Tailford 2008]; noeuromycin [Tailford 2008]
Ki in Bacteroides thetaiotaomicron: 0.000057 mM for (5S,6R,8R)-5-(hydroxymethyl)-2-(2-phenylethyl)-5,6,7,8-tetrahydroimidazo[1,2-a]pyridine-6,7,8-triol (pH 5.6) [Tailford 2008]; 0.000072 mM for (5S,6R,8R)-5-(hydroxymethyl)-2-[(phenylamino)methyl]-5,6,7,8-tetrahydroimidazo[1,2-a]pyridine-6,7,8-triol (pH 5.6) [Tailford 2008]; 0.000401 mM for (5S,6R,8R)-5-(hydroxymethyl)-2-(phenoxymethyl)-5,6,7,8-tetrahydroimidazo[1,2-a]pyridine-6,7,8-triol (pH 5.6) [Tailford 2008]; 0.000975 mM for noeuromycin (pH 5.6) [Tailford 2008]; 0.001 mM for N-[(2Z,3R,5R,6S)-3,4,5-trihydroxy-6-(hydroxymethyl)piperidin-2-ylidene]ethane-1,2-diaminium (pH 5.6) [Tailford 2008]; 0.0019 mM for N-[(2Z,3R,5R,6S)-3,4,5-trihydroxy-6-(hydroxymethyl)piperidin-2-ylidene]propan-1-aminium (pH 5.6) [Tailford 2008]
KM in Bacteroides thetaiotaomicron: 0.0028 mM for 2,4-dinitrophenyl-beta-D-mannopyranoside (mutant enzyme E462A, at 37°C in 43.5 mM sodium phosphate, 10 mM citric acid buffer, pH 5.6, containing 1 mg/ml bovine serum albumin) [Tailford 2007]; 0.015 mM for 2,4-dinitrophenyl-beta-D-mannopyranoside (mutant enzyme N461A, at 37°C in 43.5 mM sodium phosphate, 10 mM citric acid buffer, pH 5.6, containing 1 mg/ml bovine serum albumin) [Tailford 2007]; 0.017 mM for p-nitrophenyl-beta-D-mannopyranoside (mutant enzyme W395A, at 37°C in 43.5 mM sodium phosphate, 10 mM citric acid buffer, pH 5.6, containing 1 mg/ml bovine serum albumin) [Tailford 2007]; 0.079 mM for p-nitrophenyl-beta-D-mannopyranoside (mutant enzyme W198A, at 37°C in 43.5 mM sodium phosphate, 10 mM citric acid buffer, pH 5.6, containing 1 mg/ml bovine serum albumin) [Tailford 2007]; 0.088 mM for 2,4-dinitrophenyl-beta-D-mannopyranoside (wild type enzyme, at 37°C in 43.5 mM sodium phosphate, 10 mM citric acid buffer, pH 5.6, containing 1 mg/ml bovine serum albumin) [Tailford 2007]; 0.089 mM for 2,4-dinitrophenyl-beta-D-mannopyranoside (mutant enzyme E555A, at 37°C in 43.5 mM sodium phosphate, 10 mM citric acid buffer, pH 5.6, containing 1 mg/ml bovine serum albumin) [Tailford 2007]; 0.18 mM for p-nitrophenyl-beta-D-mannopyranoside (mutant enzyme E555A, at 37°C in 43.5 mM sodium phosphate, 10 mM citric acid buffer, pH 5.6, containing 1 mg/ml bovine serum albumin) [Tailford 2007]; 0.19 mM for p-nitrophenyl-beta-D-mannopyranoside (mutant enzyme E462A, at 37°C in 43.5 mM sodium phosphate, 10 mM citric acid buffer, pH 5.6, containing 1 mg/ml bovine serum albumin) [Tailford 2007]; 0.19 mM for p-nitrophenyl-beta-D-mannopyranoside (wild type enzyme, at 37°C in 43.5 mM sodium phosphate, 10 mM citric acid buffer, pH 5.6, containing 1 mg/ml bovine serum albumin) [Tailford 2007]; 0.31 mM for p-nitrophenyl-beta-D-mannopyranoside (mutant enzyme Q646A, at 37°C in 43.5 mM sodium phosphate, 10 mM citric acid buffer, pH 5.6, containing 1 mg/ml bovine serum albumin) [Tailford 2007]; 0.31 mM for p-nitrophenyl-beta-D-mannopyranoside (mutant enzyme Y537A, at 37°C in 43.5 mM sodium phosphate, 10 mM citric acid buffer, pH 5.6, containing 1 mg/ml bovine serum albumin) [Tailford 2007]; 0.43 mM for p-nitrophenyl-beta-D-mannopyranoside (mutant enzyme N461A, at 37°C in 43.5 mM sodium phosphate, 10 mM citric acid buffer, pH 5.6, containing 1 mg/ml bovine serum albumin) [Tailford 2007]; 10 mM for p-nitrophenyl-beta-D-mannopyranoside (mutant enzyme W200A, at 37°C in 43.5 mM sodium phosphate, 10 mM citric acid buffer, pH 5.6, containing 1 mg/ml bovine serum albumin) [Tailford 2007]
KM in Bacteroides thetaiotaomicron: 10 mM for p-nitrophenyl-beta-D-mannopyranoside (mutant enzyme W645A, at 37°C in 43.5 mM sodium phosphate, 10 mM citric acid buffer, pH 5.6, containing 1 mg/ml bovine serum albumin) [Tailford 2007]; 11 mM for p-nitrophenyl-beta-D-mannopyranoside (mutant enzyme D199A, at 37°C in 43.5 mM sodium phosphate, 10 mM citric acid buffer, pH 5.6, containing 1 mg/ml bovine serum albumin) [Tailford 2007]
kcat in Bacteroides thetaiotaomicron: 0.00183 s-1 for 2,4-dinitrophenyl-beta-D-mannopyranoside (mutant enzyme E555A, at 37°C in 43.5 mM sodium phosphate, 10 mM citric acid buffer, pH 5.6, containing 1 mg/ml bovine serum albumin) [Tailford 2007]; 0.008 s-1 for 2,4-dinitrophenyl-beta-D-mannopyranoside (mutant enzyme E462A, at 37°C in 43.5 mM sodium phosphate, 10 mM citric acid buffer, pH 5.6, containing 1 mg/ml bovine serum albumin) [Tailford 2007]; 0.0097 s-1 for p-nitrophenyl-beta-D-mannopyranoside (mutant enzyme E555A, at 37°C in 43.5 mM sodium phosphate, 10 mM citric acid buffer, pH 5.6, containing 1 mg/ml bovine serum albumin) [Tailford 2007]; 0.045 s-1 for p-nitrophenyl-beta-D-mannopyranoside (mutant enzyme D199A, at 37°C in 43.5 mM sodium phosphate, 10 mM citric acid buffer, pH 5.6, containing 1 mg/ml bovine serum albumin) [Tailford 2007]; 0.092 s-1 for p-nitrophenyl-beta-D-mannopyranoside (mutant enzyme E462A, at 37°C in 43.5 mM sodium phosphate, 10 mM citric acid buffer, pH 5.6, containing 1 mg/ml bovine serum albumin) [Tailford 2007]; 0.25 s-1 for p-nitrophenyl-beta-D-mannopyranoside (mutant enzyme N461A, at 37°C in 43.5 mM sodium phosphate, 10 mM citric acid buffer, pH 5.6, containing 1 mg/ml bovine serum albumin) [Tailford 2007]; 0.478 s-1 for p-nitrophenyl-beta-D-mannopyranoside (mutant enzyme W645A, at 37°C in 43.5 mM sodium phosphate, 10 mM citric acid buffer, pH 5.6, containing 1 mg/ml bovine serum albumin) [Tailford 2007]; 0.85 s-1 for 2,4-dinitrophenyl-beta-D-mannopyranoside (mutant enzyme N461A, at 37°C in 43.5 mM sodium phosphate, 10 mM citric acid buffer, pH 5.6, containing 1 mg/ml bovine serum albumin) [Tailford 2007]; 0.886 s-1 for p-nitrophenyl-beta-D-mannopyranoside (mutant enzyme W395A, at 37°C in 43.5 mM sodium phosphate, 10 mM citric acid buffer, pH 5.6, containing 1 mg/ml bovine serum albumin) [Tailford 2007]; 3.5 s-1 for p-nitrophenyl-beta-D-mannopyranoside (mutant enzyme W198A, at 37°C in 43.5 mM sodium phosphate, 10 mM citric acid buffer, pH 5.6, containing 1 mg/ml bovine serum albumin) [Tailford 2007]; 6.08 s-1 for p-nitrophenyl-beta-D-mannopyranoside (mutant enzyme W395A, at 37°C in 43.5 mM sodium phosphate, 10 mM citric acid buffer, pH 5.6, containing 1 mg/ml bovine serum albumin) [Tailford 2007]; 15.9 s-1 for p-nitrophenyl-beta-D-mannopyranoside (mutant enzyme Y537A, at 37°C in 43.5 mM sodium phosphate, 10 mM citric acid buffer, pH 5.6, containing 1 mg/ml bovine serum albumin) [Tailford 2007]; 20.38 s-1 for p-nitrophenyl-beta-D-mannopyranoside (mutant enzyme W198A, at 37°C in 43.5 mM sodium phosphate, 10 mM citric acid buffer, pH 5.6, containing 1 mg/ml bovine serum albumin) [Tailford 2007]
kcat in Bacteroides thetaiotaomicron: 26.85 s-1 for p-nitrophenyl-beta-D-mannopyranoside (mutant enzyme Y537A, at 37°C in 43.5 mM sodium phosphate, 10 mM citric acid buffer, pH 5.6, containing 1 mg/ml bovine serum albumin) [Tailford 2007]; 34.43 s-1 for p-nitrophenyl-beta-D-mannopyranoside (mutant enzyme Q646A, at 37°C in 43.5 mM sodium phosphate, 10 mM citric acid buffer, pH 5.6, containing 1 mg/ml bovine serum albumin) [Tailford 2007]; 128.1 s-1 for p-nitrophenyl-beta-D-mannopyranoside (wild type enzyme, at 37°C in 43.5 mM sodium phosphate, 10 mM citric acid buffer, pH 5.6, containing 1 mg/ml bovine serum albumin) [Tailford 2007]; 157 s-1 for p-nitrophenyl-beta-D-mannopyranoside (wild type enzyme, at 37°C in 43.5 mM sodium phosphate, 10 mM citric acid buffer, pH 5.6, containing 1 mg/ml bovine serum albumin) [Tailford 2007]; 214.4 s-1 for 2,4-dinitrophenyl-beta-D-mannopyranoside (wild type enzyme, at 37°C in 43.5 mM sodium phosphate, 10 mM citric acid buffer, pH 5.6, containing 1 mg/ml bovine serum albumin) [Tailford 2007]
Variants in Bacteroides thetaiotaomicron: D199A (low activity) [Tailford 2007]; E462A (low activity) [Tailford 2007]; E555A (low activity) [Tailford 2007]; N461A (low activity) [Tailford 2007]; Q646A (low activity) [Tailford 2007]; W198A (low activity) [Tailford 2007]; W200A (low activity) [Tailford 2007]; W395A (low activity) [Tailford 2007]; W645A (low activity) [Tailford 2007]; Y537A (low activity) [Tailford 2007]; N461A (crystallization data. Involved either in hydrogen bonding to the ligands or in the maintenance of the hydrophilic sheath around the ligand) [Tailford 2008]; Q646A (crystallization data. Involved either in hydrogen bonding to the ligands or in the maintenance of the hydrophilic sheath around the ligand) [Tailford 2008]; W198G (crystallization data. Involved either in hydrogen bonding to the ligands or in the maintenance of the hydrophilic sheath around the ligand) [Tailford 2008]; W345A (crystallization data. Involved either in hydrogen bonding to the ligands or in the maintenance of the hydrophilic sheath around the ligand) [Tailford 2008]; W645A (crystallization data. Involved either in hydrogen bonding to the ligands or in the maintenance of the hydrophilic sheath around the ligand) [Tailford 2008]; Y537A (crystallization data. Involved either in hydrogen bonding to the ligands or in the maintenance of the hydrophilic sheath around the ligand) [Tailford 2008]; E555Q (molecular modeling and electron densitiy studies of the Michaelis complex) [Offen 2009]
Subunits in Bacteroides thetaiotaomicron: homodimer (x-ray crystallography) [Tailford 2007]
Crystal structure in Bacteroides thetaiotaomicron: sitting drop vapour diffusion method with either 0.15-0.35 M NaBr and 6-12% PEG 3350, 0.1 M bis-Tris propane, pH 7, or 0.08-0.2 M KSCN, and 8-15% PEG 3350, 0.1 M bis-Tris propane, pH 7 [Tailford 2007]; wild-type in complex with inhibitors (5S,6R,8R)-5-(hydroxymethyl)-2-[(phenylamino)methyl]-5,6,7,8-tetrahydroimidazo[1,2-a]pyridine-6,7,8-triol, N-[(2Z,3R,5R,6S)-3,4,5-trihydroxy-6-(hydroxymethyl)piperidin-2-ylidene]ethane-1,2-diaminium, noeuromycin, isoquinuclidine, mutants Q646A, Y537A, N461A, W198G, W345A and W645A in complex with (5S,6R,8R)-5-(hydroxymethyl)-2-[(phenylamino)methyl]-5,6,7,8-tetrahydroimidazo[1,2-a]pyridine-6,7,8-triol [Tailford 2008]; molecular modeling and electron densitiy studies of wild-type and mutant E555Q [Offen 2009]
Cloning in Bacteroides thetaiotaomicron: expressed in Escherichia coli strain BL21 [Tailford 2007]
Purification in Bacteroides thetaiotaomicron: TALON immobilized metal ion affinity chromatography, Q12 column chromatography, and S200 gel filtration [Tailford 2007]
Names used in Bacteroides thetaiotaomicron: GH2 beta-mannosidase [Tailford 2007]; Man2A [Tailford 2007, Tailford 2008]

Protein in Pyrococcus horikoshii: PH0501 (O58237) [Kaper 2002]
Substrates and products in Pyrococcus horikoshii: 4-nitrophenyl beta-D-galactopyranoside + H2O -> 4-nitrophenol + beta-D-galactose (catalytic efficiency (kcat/Km) of the wild-type enzyme for 4-nitrophenyl beta-D-galactopyranoside is 20% compared to catalytic efficiency (kcat/Km) of the wild-type enzyme for 4-nitrophenyl-beta-D-mannopyranoside) [Kaper 2002]; 4-nitrophenyl beta-D-glucopyranoside + H2O -> 4-nitrophenol + beta-D-glucose (catalytic efficiency (kcat/Km) of the wild-type enzyme for 4-nitrophenyl beta-D-glucopyranoside is 26% compared to catalytic efficiency (kcat/Km) of the wild-type enzyme for 4-nitrophenyl beta-D-mannopyranoside. The catalytic efficiency (kcat/Km) of the mutant enzymes Q77R, D206N and Q77R/D206N for 4-nitrophenyl beta-D-glucopyranoside is higher then that for 4-nitrophenyl beta-D-galactopyranoside and 4-nitrophenyl-beta-D-mannopyranoside) [Kaper 2002]; 4-nitrophenyl beta-D-mannopyranoside + H2O -> 4-nitrophenol + beta-D-mannose [Kaper 2002]
Inhibitors (-) in Pyrococcus horikoshii: (5R,6R,7S,8S)-5-(hydroxymethyl)-2-phenyl-5,6,7,8-tetrahydroimidazol[1,2-a]pyridine-6,7,8-triol [Kaper 2002]
Ki in Pyrococcus horikoshii: 0.000014 mM for (5R,6R,7S,8S)-5-(hydroxymethyl)-2-phenyl-5,6,7,8-tetrahydroimidazol[1,2-a]pyridine-6,7,8-triol (pH 5.0, 90°C, mutant enzyme D206N) [Kaper 2002]; 0.02 mM for (5R,6R,7S,8S)-5-(hydroxymethyl)-2-phenyl-5,6,7,8-tetrahydroimidazol[1,2-a]pyridine-6,7,8-triol (pH 5.0, 90°C, mutant enzyme Q77R/D206N) [Kaper 2002]; 0.1 mM for (5R,6R,7S,8S)-5-(hydroxymethyl)-2-phenyl-5,6,7,8-tetrahydroimidazol[1,2-a]pyridine-6,7,8-triol (pH 5.0, 90°C, wild-type enzyme) [Kaper 2002]; 0.11 mM for (5R,6R,7S,8S)-5-(hydroxymethyl)-2-phenyl-5,6,7,8-tetrahydroimidazol[1,2-a]pyridine-6,7,8-triol (pH 5.0, 90°C, mutant enzyme Q77R) [Kaper 2002]
KM in Pyrococcus horikoshii: 0.3 mM for 4-nitrophenyl beta-D-glucopyranoside (pH 5.0, 90°C, mutant enzyme D206N) [Kaper 2002]; 0.44 mM for 4-nitrophenyl beta-D-mannopyranoside (pH 5.0, 90°C, wild-type enzyme) [Kaper 2002]; 0.68 mM for 4-nitrophenyl beta-D-mannopyranoside (pH 5.0, 90°C, mutant enzyme Q77R/D206N) [Kaper 2002]; 1.1 mM for 4-nitrophenyl beta-D-mannopyranoside (pH 5.0, 90°C, mutant enzyme Q77R) [Kaper 2002]; 3.2 mM for 4-nitrophenyl beta-D-mannopyranoside (pH 5.0, 90°C, mutant enzyme D206N) [Kaper 2002]; 7.3 mM for 4-nitrophenyl beta-D-galactopyranoside (pH 5.0, 90°C, wild-type enzyme) [Kaper 2002]; 7.8 mM for 4-nitrophenyl beta-D-galactopyranoside (pH 5.0, 90°C, mutant enzyme D206N) [Kaper 2002]; 13.5 mM for 4-nitrophenyl beta-D-glucopyranoside (pH 5.0, 90°C, wild-type enzyme) [Kaper 2002]; 16.2 mM for 4-nitrophenyl beta-D-glucopyranoside (pH 5.0, 90°C, mutant enzyme Q77R) [Kaper 2002]; 16.8 mM for 4-nitrophenyl beta-D-galactopyranoside (pH 5.0, 90°C, mutant enzyme Q77R) [Kaper 2002]; 30.4 mM for 4-nitrophenyl beta-D-glucopyranoside (pH 5.0, 90°C, mutant enzyme Q77R/D206N) [Kaper 2002]; 36.1 mM for 4-nitrophenyl beta-D-galactopyranoside (pH 5.0, 90°C, mutant enzyme Q77R/D206N) [Kaper 2002]
kcat in Pyrococcus horikoshii: 1.6 s-1 for 4-nitrophenyl beta-D-mannopyranoside (pH 5.0, 90°C, mutant enzyme Q77R) [Kaper 2002]; 4.2 s-1 for 4-nitrophenyl beta-D-mannopyranoside (pH 5.0, 90°C, wild-type enzyme) [Kaper 2002]; 6.8 s-1 for 4-nitrophenyl beta-D-mannopyranoside (pH 5.0, 90°C, mutant enzyme Q77R/D206N) [Kaper 2002]; 13.5 s-1 for 4-nitrophenyl beta-D-galactopyranoside (pH 5.0, 90°C, wild-type enzyme) [Kaper 2002]; 14.2 s-1 for 4-nitrophenyl beta-D-galactopyranoside (pH 5.0, 90°C, mutant enzyme Q77R) [Kaper 2002]; 25.5 s-1 for 4-nitrophenyl beta-D-glucopyranoside (pH 5.0, 90°C, mutant enzyme Q77R) [Kaper 2002]; 34.4 s-1 for 4-nitrophenyl beta-D-glucopyranoside (pH 5.0, 90°C, wild-type enzyme) [Kaper 2002]; 45 s-1 for 4-nitrophenyl beta-D-mannopyranoside (pH 5.0, 90°C, mutant enzyme D206N) [Kaper 2002]; 66.5 s-1 for 4-nitrophenyl beta-D-galactopyranoside (pH 5.0, 90°C, mutant enzyme Q77R/D206N) [Kaper 2002]; 252 s-1 for 4-nitrophenyl beta-D-glucopyranoside (pH 5.0, 90°C, mutant enzyme D206N) [Kaper 2002]; 439 s-1 for 4-nitrophenyl beta-D-glucopyranoside (pH 5.0, 90°C, mutant enzyme Q77R/D206N) [Kaper 2002]; 571 s-1 for 4-nitrophenyl beta-D-galactopyranoside (pH 5.0, 90°C, mutant enzyme D206N) [Kaper 2002]
kcat/KM in Pyrococcus horikoshii: 0.85 mM-1 s-1 for 4-nitrophenyl beta-D-galactopyranoside (pH 5.0, 90°C, mutant enzyme Q77R) [Kaper 2002]; 1.4 mM-1 s-1 for 4-nitrophenyl beta-D-mannopyranoside (pH 5.0, 90°C, mutant enzyme Q77R) [Kaper 2002]; 1.6 mM-1 s-1 for 4-nitrophenyl beta-D-glucopyranoside (pH 5.0, 90°C, mutant enzyme Q77R) [Kaper 2002]; 1.8 mM-1 s-1 for 4-nitrophenyl beta-D-galactopyranoside (pH 5.0, 90°C, mutant enzyme Q77R/D206N) [Kaper 2002]; 1.9 mM-1 s-1 for 4-nitrophenyl beta-D-galactopyranoside (pH 5.0, 90°C, wild-type enzyme) [Kaper 2002]; 2.58 mM-1 s-1 for 4-nitrophenyl beta-D-glucopyranoside (pH 5.0, 90°C, wild-type enzyme) [Kaper 2002]; 9.8 mM-1 s-1 for 4-nitrophenyl beta-D-mannopyranoside (pH 5.0, 90°C, wild-type enzyme) [Kaper 2002]; 9.9 mM-1 s-1 for 4-nitrophenyl beta-D-mannopyranoside (pH 5.0, 90°C, mutant enzyme Q77R/D206N) [Kaper 2002]; 14.4 mM-1 s-1 for 4-nitrophenyl beta-D-glucopyranoside (pH 5.0, 90°C, mutant enzyme Q77R/D206N) [Kaper 2002]; 14.7 mM-1 s-1 for 4-nitrophenyl beta-D-mannopyranoside (pH 5.0, 90°C, mutant enzyme D206N) [Kaper 2002]; 75.8 mM-1 s-1 for 4-nitrophenyl beta-D-galactopyranoside (pH 5.0, 90°C, mutant enzyme D206N) [Kaper 2002]; 870 mM-1 s-1 for 4-nitrophenyl beta-D-glucopyranoside (pH 5.0, 90°C, mutant enzyme D206N) [Kaper 2002]
Variants in Pyrococcus horikoshii: D206N (in contrast to the wild-type enzyme which shows a catalytic efficiency for 4-nitrophenyl beta-D-mannopyranoside that is 5fold higher than that for 4-nitrophenyl beta-D-galactopyranoside and 4fold higher than that for 4-nitrophenyl beta-D-glucopyranoside, the mutant enzyme shows highest catalytic efficiency towards 4-nitrophenyl beta-D-glucopyranoside, 11fold higher than that for 4-nitrophenyl beta-D-galactopyranoside and 60fold higher than that for 4-nitrophenyl beta-D-mannopyranoside) [Kaper 2002]; Q77R (in contrast to the wild-type enzyme which shows a catalytic efficiency for 4-nitrophenyl beta-D-mannopyranoside that is 5fold higher than that for 4-nitrophenyl beta-D-galactopyranoside and 4fold higher than that for 4-nitrophenyl beta-D-glucopyranoside, the mutant enzyme shows highest catalytic efficiency towards 4-nitrophenyl beta-D-glucopyranoside, 2fold higher than that for 4-nitrophenyl beta-D-galactopyranoside and 1.1fold higher than that for 4-nitrophenyl beta-D-mannopyranoside) [Kaper 2002]; Q77R/D206N (in contrast to the wild-type enzyme which shows a catalytic efficiency for 4-nitrophenyl beta-D-mannopyranoside that is 5fold higher than that for 4-nitrophenyl beta-D-galactopyranoside and 4fold higher than that for 4-nitrophenyl beta-D-glucopyranoside, the mutant enzyme shows highest catalytic efficiency towards 4-nitrophenyl beta-D-glucopyranoside, 8fold higher than that for 4-nitrophenyl beta-D-galactopyranoside and 1.4fold higher than that for 4-nitrophenyl beta-D-mannopyranoside) [Kaper 2002]
Subunits in Pyrococcus horikoshii: tetramer (4 * 56500, SDS-PAGE) [Kaper 2002]; tetramer (4 * 56457, calculated from sequence) [Kaper 2002]
Molecular weight in Pyrococcus horikoshii: 56457 Da (4 * 56457, calculated from sequence) [Kaper 2002]; 56500 Da (4 * 56500, SDS-PAGE) [Kaper 2002]; 250000 Da (gel filtration) [Kaper 2002]
pH optimum in Pyrococcus horikoshii: 4.75 [Kaper 2002]
Thermal stability in Pyrococcus horikoshii: 101 °C (melting temperature is 100.7°C) [Kaper 2002]; 102 °C (half-life: 27 min) [Kaper 2002]
Cloning in Pyrococcus horikoshii: expression in Escherichia coli [Kaper 2002]
Names used in Pyrococcus horikoshii: BglB [Kaper 2002]; PH0501 (locus name) [Kaper 2002]

Protein in Hordeum vulgare: studied in [Houston 1974, Kuntothom 2009]; cultivar Clipper [Hrmova 2006]; B5A496 (var. distichum) [Kuntothom 2010]
Substrates and products in Hordeum vulgare: p-nitrophenyl-beta-D-mannoside + H2O -> p-nitrophenol + alpha-D-mannose (p-nitrophenyl-beta-D-mannopyranoside) [Houston 1974]; 4-nitrophenyl-N-acetyl-beta-D-glucosaminide, 4-nitrophenyl-beta-D-xyloside, 4-nitrophenyl-alpha-L-arabinofuranoside, 4-nitrophenyl-gentiobioside, and 4-nitrophenyl-cellobioside are no substrates [Hrmova 2006]; p-nitrophenyl-beta-D-galactoside + H2O -> p-nitrophenol + beta-D-galactose (4.6% activity compared to p-nitrophenyl-beta-D-mannoside) [Hrmova 2006]; p-nitrophenyl-beta-D-glucoside + H2O -> p-nitrophenol + beta-D-glucose (34.5% activity compared to p-nitrophenyl-beta-D-mannoside) [Hrmova 2006]; p-nitrophenyl-beta-D-mannoside + H2O -> p-nitrophenol + alpha-D-mannose (hydrolyses 4-nitrophenyl-beta-D-mannoside three times faster than p-nitrophenyl-beta-D-glucoside) [Hrmova 2006]; 4-nitrophenyl beta-D-fucopyranoside + H2O -> 4-nitrophenol + beta-D-fucose (129% of the activity with 4-nitrophenyl-beta-D-glucopyranose) [Kuntothom 2009]; 4-nitrophenyl beta-D-galactopyranoside + H2O -> 4-nitrophenol + beta-D-galactose (17% of the activity with 4-nitrophenyl-beta-D-glucopyranose) [Kuntothom 2009]; 4-nitrophenyl beta-D-glucopyranose + H2O -> 4-nitrophenol + beta-D-glucose [Kuntothom 2009, Kuntothom 2010]; 4-nitrophenyl beta-D-mannopyranoside + H2O -> 4-nitrophenol + beta-D-mannose (238% of the activity with 4-nitrophenyl-beta-D-glucopyranose) [Kuntothom 2009]; 4-nitrophenyl beta-D-xylopyranoside + H2O -> 4-nitrophenol + beta-D-xylose (3.1% of the activity with 4-nitrophenyl-beta-D-glucopyranose) [Kuntothom 2009]; 4-nitrophenyl beta-L-arabinopyranoside + H2O -> 4-nitrophenol + beta-L-arabinopyranose (16% of the activity with 4-nitrophenyl-beta-D-glucopyranose) [Kuntothom 2009]; cellobiose + H2O -> ? (33% of the activity with 4-nitrophenyl-beta-D-glucopyranose) [Kuntothom 2009]; cellohexaose + H2O -> ? (303% of the activity with 4-nitrophenyl-beta-D-glucopyranose) [Kuntothom 2009]; cellopentaose + H2O -> ? (225% of the activity with 4-nitrophenyl-beta-D-glucopyranose) [Kuntothom 2009]; cellotetraose + H2O -> ? (52% of the activity with 4-nitrophenyl-beta-D-glucopyranose) [Kuntothom 2009]; cellotriose + H2O -> ? (19% of the activity with 4-nitrophenyl-beta-D-glucopyranose) [Kuntothom 2009]; laminaribiose + H2O -> ? (13% of the activity with 4-nitrophenyl-beta-D-glucopyranose) [Kuntothom 2009]; laminaritriose + H2O -> ? (2.8% of the activity with 4-nitrophenyl-beta-D-glucopyranose) [Kuntothom 2009]; comparison with the activities of rice family GH1 glycoside hydrolases [Kuntothom 2009]
Substrates and products in Hordeum vulgare: sophorose + H2O -> ? (15% of the activity with 4-nitrophenyl-beta-D-glucopyranose) [Kuntothom 2009]; 4-nitrophenyl beta-D-mannopyranoside + H2O -> 4-nitrophenol + beta-D-mannose [Kuntothom 2010]; in glycoside recognition and substrate specificity of HvBII, a combination of the following determinants is likely to play key roles: the inherent conformational and spatial flexibilities of gluco- and manno-configured substrates in the enzymes' active sites, the subtle differences in the spatial disposition of active site residues and their capacities to form interactions with specific groups of substrates, and the small variations in the charge distributions and shapes of the catalytic sites [Kuntothom 2010]
Activators (+) in Hordeum vulgare: p-nitrophenyl-alpha-D-mannopyranoside (activates at low concentration, competitively inhibits at higher concentrations, 2-3 mM) [Houston 1974]
Inhibitors (-) in Hordeum vulgare: 2-amino-2-deoxy-D-mannose (competitive) [Houston 1974]; p-nitrophenyl-alpha-D-mannopyranoside (activates at low concentration, competitively inhibits at higher concentrations, 2-3 mM) [Houston 1974]; 4-nitrophenyl beta-D-thioglucoside (competitive, adopts 4NP-S-Glc 3S5 or 1S3 conformations upon binding according to STD NMR and trNOESY experiments. QM modeling and docking, based on GLIDE scores, predicts that 4-nitrophenyl beta-D-thioglucoside preferentially binds in 1S3 geometries) [Kuntothom 2010]; 4-nitrophenyl beta-D-thiomannoside (competitive, adopts 4C1 geometry upon binding according to STD NMR and trNOESY experiments. QM modeling and docking, based on GLIDE scores, predicts that 4-nitrophenyl beta-D-thiomannoside preferentially binds in 1S3 geometries) [Kuntothom 2010]
Ki in Hordeum vulgare: 0.095 mM for 4-nitrophenyl beta-D-thioglucoside (pH 4.0, 30°C) [Kuntothom 2010]; 0.266 mM for 4-nitrophenyl beta-D-thiomannoside (pH 4.0, 30°C) [Kuntothom 2010]
KM in Hordeum vulgare: 0.32 mM for p-nitrophenyl-beta-D-mannoside [Houston 1974]; 0.25 mM for 4-nitrophenyl-beta-D-mannopyranose (pH 4.0, 30°C) [Kuntothom 2010]; 0.5 mM for 4-nitrophenyl-beta-D-glucopyranose (pH 4.0, 30°C) [Kuntothom 2010]
kcat in Hordeum vulgare: 0.5 s-1 for 4-nitrophenyl-beta-D-glucopyranose (pH 4.0, 30°C) [Kuntothom 2010]; 3.1 s-1 for 4-nitrophenyl-beta-D-mannopyranose (pH 4.0, 30°C) [Kuntothom 2010]
kcat/KM in Hordeum vulgare: 1 mM-1 s-1 for 4-nitrophenyl-beta-D-glucopyranose (pH 4.0, 30°C) [Kuntothom 2010]; 12.7 mM-1 s-1 for 4-nitrophenyl-beta-D-mannopyranose (pH 4.0, 30°C) [Kuntothom 2010]
Specific activity in Hordeum vulgare: 0.506 µmol/min/mg [Houston 1974]
Source tissue in Hordeum vulgare: seedling [Hrmova 2006]
Post-translational modification in Hordeum vulgare: glycoprotein (0.01% carbohydrate covalently bound to the partially purified enzyme) [Houston 1974]
Subunits in Hordeum vulgare: x * 88000, SDS-PAGE [Houston 1974]
Molecular weight in Hordeum vulgare: 88000 Da (x * 88000, SDS-PAGE) [Houston 1974]
pH optimum in Hordeum vulgare: 5.5 [Houston 1974]
Temperature optimum in Hordeum vulgare: 55 °C [Houston 1974]
Stability in Hordeum vulgare: no inactivation by freezing and thawing [Houston 1974]
Storage in Hordeum vulgare: -10°C, lyophilized enzyme, stable for over a year [Houston 1974]; 4°C, in aqueous solution, stable for several months [Houston 1974]
Cloning in Hordeum vulgare: expression in Escherichia coli [Kuntothom 2009, Kuntothom 2010]
Names used in Hordeum vulgare: beta-D-mannosidase [Hrmova 2006]; betaMANNOS1 (previously identified as a beta-D-glucosidase) [Hrmova 2006]; HvBII [Kuntothom 2010]

References:
[Iwasaki 1989] Iwasaki, Y.; Tsuji, A.; Omura, K.; Suzuki, Y. Purification and characterization of beta-mannosidase from human placenta (1989), J. Biochem., 106, 331-335.
[Noeske 1983] Noeske, C.; Mersmann, G. beta-D-Mannosidase from human placenta: properties and partial purification (1983), Hoppe-Seyler's Z. Physiol. Chem., 364, 1645-1651.
[Houston 1974] Houston, C.W.; Latimer, S.B.; Mitchell, E.D. Purification and properties of beta-mannosidase from malted barley (1974), Biochim. Biophys. Acta, 370, 276-282.
[Bartholomew 1973] Bartholomew, B.A.; Perry, A.L. The properties of synovial fluid beta-mannosidase activity (1973), Biochim. Biophys. Acta, 315, 123-127.
[Guadalupi 1996] Guadalupi, R.; Bernard, M.; Orlacchio, A.; Foglietti, M.J.; Emiliani, C. Purification and properties of human urinary beta-D-mannosidase (1996), Biochim. Biophys. Acta, 1293, 9-16.
[Kaper 2002] Kaper, T.; van Heusden, H.H.; van Loo, B.; Vasella, A.; van der Oost, J.; de Vos, W.M. Substrate specificity engineering of beta-mannosidase and beta-glucosidase from Pyrococcus by exchange of unique active site residues (2002), Biochemistry, 41, 4147-4155.
[Hrmova 2006] Hrmova, M.; Burton, R.A.; Biely, P.; Lahnstein, J.; Fincher, G.B. Hydrolysis of (1,4)-beta-D-mannans in barley (Hordeum vulgare L.) is mediated by the concerted action of (1,4)-beta-D-mannan endohydrolase and beta-D-mannosidase (2006), Biochem. J., 399, 77-90.
[Tailford 2007] Tailford, L.E.; Money, V.A.; Smith, N.L.; Dumon, C.; Davies, G.J.; Gilbert, H.J. Mannose foraging by Bacteroides thetaiotaomicron: structure and specificity of the beta-mannosidase, BtMan2A (2007), J. Biol. Chem., 282, 11291-11299.
[Samra 2008] Samra, Z.Q.; Athar, M.A. Cloning, sequence, expression and characterization of human beta-mannosidase (2008), Acta Biochim. Pol., 55, 479-490.
[Tailford 2008] Tailford, L.E.; Offen, W.A.; Smith, N.L.; Dumon, C.; Morland, C.; Gratien, J.; Heck, M.P.; Stick, R.V.; Bleriot, Y.; Vasella, A.; Gilbert, H.J.; Davies, G.J. Structural and biochemical evidence for a boat-like transition state in beta-mannosidases (2008), Nat. Chem. Biol., 4, 306-312.
[Kuntothom 2009] Kuntothom, T.; Luang, S.; Harvey, A.J.; Fincher, G.B.; Opassiri, R.; Hrmova, M.; Ketudat Cairns, J.R. Rice family GH1 glycoside hydrolases with beta-D-glucosidase and beta-D-mannosidase activities (2009), Arch. Biochem. Biophys., 491, 85-95.
[Sabourdy 2009] Sabourdy, F.; Labauge, P.; Stensland, H.; Nieto, M.; Garcés, V.; Renard, D.; Castelnovo, G.; de Champfleur, N.; Levade, T. A MANBA mutation resulting in residual beta-mannosidase activity associated with severe leukoencephalopathy: A possible pseudodeficiency variant (2009), BMC Med. Genet., 10, 84.
[Offen 2009] Offen, W.A.; Zechel, D.L.; Withers, S.G.; Gilbert, H.J.; Davies, G.J. Structure of the Michaelis complex of beta-mannosidase, Man2A, provides insight into the conformational itinerary of mannoside hydrolysis (2009), Chem. Commun. (Camb. ), 18, 2484-2486.
[Kuntothom 2010] Kuntothom, T.; Raab, M.; Tvaroska, I.; Fort, S.; Pengthaisong, S.; Canada, J.; Calle, L.; Jimenez-Barbero, J.; Ketudat Cairns, J.R.; Hrmova, M. Binding of beta-D-glucosides and beta-D-mannosides by rice and barley beta-D-glycosidases with distinct substrate specificities (2010), Biochemistry, 49, 8779-8793.